Complex: SARS-CoV Spike - human ACE2 receptor complex
Organism: Severe acute respiratory syndrome-related coronavirus
Complex Portal accession: CPX-5695
Assembly: Heteroheptamer

Binding of SARS-CoV coronavirus Spike protein to human receptor ACE2 facilitates virus entry into host cell.

Gene Ontology: membrane (GO:0016020); receptor-mediated virion attachment to host cell (GO:0046813); membrane fusion (GO:0061025); receptor-mediated endocytosis of virus by host cell (GO:0019065); viral entry into host cell (GO:0046718)

Components:
1. the complex SARS-CoV cleaved Spike protein complex (CPX-5694), 1 copy
2. ACE2 (Angiotensin-converting enzyme 2, UniProt Q9BYF1), 1 copy

All protein subunits: ACE2, S
Disease: Severe acute respiratory syndrome (SARS) [EFO:0000694]: A viral respiratory infection caused by the SARS coronavirus. It is transmitted through close person-to-person contact. It is manifested with high fever, headache, dry cough and myalgias. It may progress to pneumonia and cause death.
PDB structures: 6ack, 2ajf, 3sci, 6acj, 3scj, 6acg
EMDB maps: EMD-9591, EMD-9594, EMD-9593
Evidence: physical interaction evidence used in manual assertion (ECO:0000353); intact:EBI-25474796
References: PMID 16166518, PMID 30102747